Compound: Diacetyl
KEGG compound C00741
Also called: Biacetyl; Dimethylglyoxal; 2,3-Butanedione

Properties
- Formula: C4H6O2
- Exact mass: 86.0368
- Mol weight: 86.09

Reactions
- Acetoin + NAD+ <=> Diacetyl + NADH + H+ (R02343)
- (R)-Acetoin + NAD+ <=> Diacetyl + NADH + H+ (R02855, EC 1.1.1.303)
- (R)-Acetoin + NADP+ <=> Diacetyl + NADPH + H+ (R02856)
- Diacetyl + NADH + H+ <=> (S)-Acetoin + NAD+ (R09078, EC 1.1.1.304)
- (S)-2-Acetolactate + Acceptor <=> Diacetyl + CO2 + Reduced acceptor (R10506)

Pathways
- Butanoate metabolism (map00650)
- Biosynthesis of secondary metabolites (map01110)

Classification
- Lipids > FA  Fatty acyls > FA12 Oxygenated hydrocarbons

Cross-references
- CAS: 431-03-8
- PubChem: 4004
- ChEBI: 16583
- LIPIDMAPS: LMFA12000012
- PDB-CCD: BUO[PDBj]
- J-GLOBAL: J2.586K
